Dimethylaniline monooxygenase [N-oxide-forming] 3 (gene FMO3, UniProt Q8HYJ9, BMDBP00119)

Organism: Bos taurus
Type: enzyme
EC: 1.14.13.148, 1.14.13.32, 1.14.13.8
General function: Inorganic ion transport and metabolism
Specific function: Involved in the oxidative metabolism of a variety of xenobiotics such as drugs and pesticides. It N-oxygenates primary aliphatic alkylamines as well as secondary and tertiary amines. Acts on TMA to produce TMA-N-oxide.

Associated metabolites
NADP; NADPH; N,N-Dimethylaniline; FAD; Dimethylaniline-N-oxide